Anti-inflammatory strategies of alveolar macrophages
Alveolar Macrophages in the Resolution of Inflammation, Tissue Repair, and Tolerance to Infection. Benoit Allard, et al. Front Immunol. 2018;9:1777. PMC6079255, F1

Anti-inflammatory strategies of alveolar macrophages favoring tissue damage control. Removal of apoptotic cells by Aφs (efferocytosis) leads to the secretion of anti-inflammatory mediators, such as transforming growth factor β1 (TGF-β1), prostaglandin E2 (PGE2), and platelet-activating factor (PAF), which in turn suppress the synthesis of pro-inflammatory cytokines, chemokines, and leukotriene C4. During phagocytosis of apoptotic cells or in response to inflammation-associated cytokines, Aφs also release insulin-like growth factor 1 (IGF-1). Binding of IGF-1 to its receptor on epithelial cells changes their phagocytosis pattern. Epithelial cells reduce the clearance of apoptotic cells while increasing the uptake of anti-inflammatory macrophage-derived microvesicles containing suppressor of cytokine signaling proteins (SOCS). Contact-dependent intercellular communication between Aφs and epithelial cells, using connexin 43 (Cx43)-containing gap junction channels, leads to synchronized calcium waves, using the epithelium as the conducting pathway and drives anti-inflammatory actions. Finally, Aφs promote the differentiation of regulatory T cells to further control inflammation.

Possible Homo sapiens genes, matched automatically to the figure's text: IGF1, SPACA9, SPG21, IL6, IL4, IL13, TGFB1, TGFB2, TGFB3, PCLAF, IL27, CISH, SOCS3
